Pathway: D-alanine biosynthesis
Organism: Staphylococcus epidermidis (strain ATCC 12228 / FDA PCI 1200)

Class: Amino-acid biosynthesis

Sub-pathway: D-alanine from L-alanine
Step 1 of 1: Alanine racemase, gene alr (SE_1674), UniProt Q8CNK7, EC 5.1.1.1
  L-alanine = D-alanine [RHEA:20249]
  Cofactors: pyridoxal 5'-phosphate
  Evidence for the pathway: by sequence model
